Organism: Photorhabdus laumondii subsp. laumondii (strain DSM 15139 / CIP 105565 / TT01) (Photorhabdus luminescens subsp. laumondii)

Sub-pathway: L-histidine from 5-phospho-alpha-D-ribose 1-diphosphate
Step 1 of 9: ATP phosphoribosyltransferase, gene hisG (plu1570), UniProt Q7N6I0, EC 2.4.2.17
  1-(5-phospho-beta-D-ribosyl)-ATP + diphosphate = 5-phospho-alpha-D-ribose 1-diphosphate + ATP [RHEA:18473]
  Cofactors: Mg(2+)
  Regulation: Feedback inhibited by histidine.
  Location: Cytoplasm
  Evidence for the pathway: by sequence model
Step 2 of 9: Histidine biosynthesis bifunctional protein HisIE, gene hisI (plu1564), UniProt Q7N6I6, EC 3.5.4.19, 3.6.1.31
  1-(5-phospho-beta-D-ribosyl)-ATP + H2O = 1-(5-phospho-beta-D-ribosyl)-5'-AMP + diphosphate + H(+) [RHEA:22828]
  1-(5-phospho-beta-D-ribosyl)-5'-AMP + H2O = 1-(5-phospho-beta-D-ribosyl)-5-[(5-phospho-beta-D-ribosylamino)methylideneamino]imidazole-4-carboxamide [RHEA:20049]
  Location: Cytoplasm
  Evidence for the pathway: by sequence model
Step 3 of 9: Histidine biosynthesis bifunctional protein HisIE, gene hisI (plu1564), UniProt Q7N6I6, EC 3.5.4.19, 3.6.1.31
  1-(5-phospho-beta-D-ribosyl)-ATP + H2O = 1-(5-phospho-beta-D-ribosyl)-5'-AMP + diphosphate + H(+) [RHEA:22828]
  1-(5-phospho-beta-D-ribosyl)-5'-AMP + H2O = 1-(5-phospho-beta-D-ribosyl)-5-[(5-phospho-beta-D-ribosylamino)methylideneamino]imidazole-4-carboxamide [RHEA:20049]
  Location: Cytoplasm
  Evidence for the pathway: by sequence model
Step 4 of 9: 1-(5-phosphoribosyl)-5-[(5-phosphoribosylamino)methylideneamino] imidazole-4-carboxamide isomerase 1, gene hisA1 (plu1566), UniProt Q7N6I4, EC 5.3.1.16
  1-(5-phospho-beta-D-ribosyl)-5-[(5-phospho-beta-D-ribosylamino)methylideneamino]imidazole-4-carboxamide = 5-[(5-phospho-1-deoxy-D-ribulos-1-ylimino)methylamino]-1-(5-phospho-beta-D-ribosyl)imidazole-4-carboxamide [RHEA:15469]
  Location: Cytoplasm
Step 4 of 9: 1-(5-phosphoribosyl)-5-[(5-phosphoribosylamino)methylideneamino] imidazole-4-carboxamide isomerase 2, gene hisA2 (plu0797), UniProt Q7N8D1, EC 5.3.1.16
  1-(5-phospho-beta-D-ribosyl)-5-[(5-phospho-beta-D-ribosylamino)methylideneamino]imidazole-4-carboxamide = 5-[(5-phospho-1-deoxy-D-ribulos-1-ylimino)methylamino]-1-(5-phospho-beta-D-ribosyl)imidazole-4-carboxamide [RHEA:15469]
  Location: Cytoplasm
Step 5 of 9: Imidazole glycerol phosphate synthase subunit HisF, gene hisF (plu1565), UniProt Q7N6I5, EC 4.3.2.10
  5-[(5-phospho-1-deoxy-D-ribulos-1-ylimino)methylamino]-1-(5-phospho-beta-D-ribosyl)imidazole-4-carboxamide + L-glutamine = D-erythro-1-(imidazol-4-yl)glycerol 3-phosphate + 5-amino-1-(5-phospho-beta-D-ribosyl)imidazole-4-carboxamide + L-glutamate + H(+) [RHEA:24793]
  Location: Cytoplasm
  Evidence for the pathway: by sequence model
Step 5 of 9: Imidazole glycerol phosphate synthase subunit HisH, gene hisH (plu1567), UniProt Q7N6I3, EC 4.3.2.10, 3.5.1.2
  5-[(5-phospho-1-deoxy-D-ribulos-1-ylimino)methylamino]-1-(5-phospho-beta-D-ribosyl)imidazole-4-carboxamide + L-glutamine = D-erythro-1-(imidazol-4-yl)glycerol 3-phosphate + 5-amino-1-(5-phospho-beta-D-ribosyl)imidazole-4-carboxamide + L-glutamate + H(+) [RHEA:24793]
  L-glutamine + H2O = L-glutamate + NH4(+) [RHEA:15889]
  Location: Cytoplasm
  Evidence for the pathway: by sequence model
Step 6 of 9: Histidine biosynthesis bifunctional protein HisB, gene hisB (plu1568), UniProt Q7N6I2, EC 3.1.3.15, 4.2.1.19
  D-erythro-1-(imidazol-4-yl)glycerol 3-phosphate = 3-(imidazol-4-yl)-2-oxopropyl phosphate + H2O [RHEA:11040]
  L-histidinol phosphate + H2O = L-histidinol + phosphate [RHEA:14465]
  Cofactors: Mg(2+), Zn(2+)
  Location: Cytoplasm
  Evidence for the pathway: by sequence model
Step 7 of 9: Putative histidine biosynthesis bifunctional protein HisCD, gene hisCD (plu1569), UniProt Q7N6I1, EC 1.1.1.23, 2.6.1.9
  L-histidinol phosphate + 2-oxoglutarate = 3-(imidazol-4-yl)-2-oxopropyl phosphate + L-glutamate [RHEA:23744]
  L-histidinol + 2 NAD(+) + H2O = L-histidine + 2 NADH + 3 H(+) [RHEA:20641]
  Cofactors: Zn(2+), pyridoxal 5'-phosphate
Step 8 of 9: Histidine biosynthesis bifunctional protein HisB, gene hisB (plu1568), UniProt Q7N6I2, EC 3.1.3.15, 4.2.1.19
  D-erythro-1-(imidazol-4-yl)glycerol 3-phosphate = 3-(imidazol-4-yl)-2-oxopropyl phosphate + H2O [RHEA:11040]
  L-histidinol phosphate + H2O = L-histidinol + phosphate [RHEA:14465]
  Cofactors: Mg(2+), Zn(2+)
  Location: Cytoplasm
  Evidence for the pathway: by sequence model
Step 9 of 9: Putative histidine biosynthesis bifunctional protein HisCD, gene hisCD (plu1569), UniProt Q7N6I1, EC 1.1.1.23, 2.6.1.9
  L-histidinol phosphate + 2-oxoglutarate = 3-(imidazol-4-yl)-2-oxopropyl phosphate + L-glutamate [RHEA:23744]
  L-histidinol + 2 NAD(+) + H2O = L-histidine + 2 NADH + 3 H(+) [RHEA:20641]
  Cofactors: Zn(2+), pyridoxal 5'-phosphate
  Function: Catalyzes the sequential NAD-dependent oxidations of L-histidinol to L-histidinaldehyde and then to L-histidine.

Pathway: L-histidine biosynthesis (amino-acid biosynthesis) in Photorhabdus laumondii subsp. laumondii (strain DSM 15139 / CIP 105565 / TT01) (Photorhabdus luminescens subsp. laumondii).
